Ryanodine
Xenopodinae, Comparative Toxicogenomics Database, MeSH D012433

Ryanodine affects the localization of protein:
- TTN (PMID 15662726)

Interactions in context:
- [Ryanodine results in decreased abundance of Calcium] which affects the localization of TTN protein (PMID 14745949)
